Class: nuclear hormone receptor

Members:
Vitamin D receptor: VDR (vitamin D receptor)
Pregnane X receptor: NR1I2 (nuclear receptor subfamily 1 group I member 2)
Constitutive androstane receptor: NR1I3 (nuclear receptor subfamily 1 group I member 3)

Target family: 1I. Vitamin D receptor-like receptors